Sec13 (MGI:MGI:99832)
GO-CAM causal activity model. Organism: Mus musculus.

Annotated activities:
- Sec13 acts causally upstream of or within endoplasmic reticulum to Golgi vesicle-mediated transport [sequence orthology: PMID 15728249]
Other statements:
- Sec13 (located in endoplasmic reticulum) [sequence orthology: PMID 19966784]